MNXR163538: 4,4'-diapolycopen-4-al,donor:oxygen oxidoreductase (4,4'-diapolycopen-4-oate-forming)

Reaction: Reduced acceptor + all-trans-4,4'-diapolycopen-4-oate = all-trans-4,4'-diapolycopen-4-al + Acceptor + H2O
Not balanced or not checked.
Compounds:
- Reduced acceptor (MNXM1102419; keggC:C00030)
- all-trans-4,4'-diapolycopen-4-oate (MNXM745538; chebi:138600), C30H37O2, charge -1, SMILES CC(C)=C/C=C/C(C)=C/C=C/C(C)=C/C=C/C=C(C)/C=C/C=C(C)/C=C/C=C(\C)C(=O)[O-]
- all-trans-4,4'-diapolycopen-4-al (MNXM745537; chebi:138599), C30H38O, charge 0, SMILES CC(C)=C/C=C/C(C)=C/C=C/C(C)=C/C=C/C=C(C)/C=C/C=C(C)/C=C/C=C(\C)C=O
- Acceptor (MNXM8975; keggC:C00028)
- H2O (WATER; mnx:WATER), H2O, charge 0, SMILES [H]O[H]
EC numbers: 1.2.99.10 (4,4'-diapolycopenoate synthase)

The same reaction in each source database:
- KEGG R11913 (4,4'-diapolycopen-4-al,donor:oxygen oxidoreductase (4,4'-diapolycopen-4-oate-forming)): 4,4'-Diapolycopen-4-al + H2O + Acceptor <=> 4,4'-Diapolycopen-4-oate + Reduced acceptor
